WAS: pathway-derived functional interactions
Reactome functional interaction network. Organism: Homo sapiens.

WAS is acted on by [activation, same complex, shared input] LCP2, NCK1.
WAS is acted on by [activation] GRAP2, LAT, VAV1.
WAS is acted on by [catalysis] PTK2.
WAS is acted on by [expression control] ETS1, SPI1.
WAS is functionally linked, without direction, to [same complex, shared input] ACTB, ACTG1, ACTR2, ACTR3, ARPC1A, ARPC1B, ARPC2, ARPC3, ARPC4, ARPC5, CDC42, GRB2, NCKIPSD, RHOJ, WIPF1, WIPF2, WIPF3.